clocka (ZFIN:ZDB-GENE-990630-14)
Organism: Danio rerio
Type: Gene Ontology causal activity model

Annotated activities:
- clocka has DNA-binding transcription factor activity, RNA polymerase II-specific [direct assay: PMID 28687631]
- clocka acts causally upstream of or within circadian regulation of gene expression [mutant phenotype: PMID 18687681]
- clocka acts causally upstream of or within primitive hemopoiesis [genetic interaction: PMID 28687631]
- clocka acts causally upstream of or within circadian rhythm [mutant phenotype: PMID 18569451]
- clocka acts causally upstream of or within photoperiodism [direct assay: PMID 10716448]
- clocka acts causally upstream of or within positive regulation of gene expression [genetic interaction: PMID 27171500]
- clocka acts causally upstream of or within response to temperature stimulus [direct assay: PMID 16176122]
- clocka acts causally upstream of or within positive regulation of DNA-templated transcription [mutant phenotype: PMID 15591021]
- clocka acts causally upstream of or within mesoderm development [genetic interaction: PMID 28687631]
- clocka acts causally upstream of or within response to light stimulus [genetic interaction: PMID 15657039]
- clocka acts causally upstream of or within regulation of gene expression [genetic interaction: PMID 27171500]
- clocka has protein binding [physical interaction: PMID 17785416]
Other statements:
- clocka (contributes to DNA binding) [direct assay: PMID 15591021]
- clocka (located in chromatin) [direct assay: PMID 28687631]
- clocka (part of protein-containing complex) [direct assay: PMID 15591021]
- clocka (part of transcription regulator complex) [direct assay: PMID 15591021]